Organism: Homo sapiens
Source: UniProt tissue, tissue

Members (2):
ZNF7, ZNF8

Category: Many human cell lines of different embryological derivation